Lipoic acid metabolism in an organism that the file does not name
Subsystem of Published model mus_musculus, a genome-scale metabolic model of an organism that the file does not name. It holds 5 reactions.
The model file names no subsystems; reactions are grouped by the subsystem or pathway that their identifiers have in BiGG, VMH, KEGG or MetaCyc, so a group may be only a fragment of its pathway.

1. octanoyl-[acp]:protein N6-octanoyltransferase
   Octanoyl-[acp]_mt + Apoprotein_mt -> Acyl-carrier protein_mt + Protein N6-(octanoyl)lysine_mt  (mitochondria)

2. protein N6-(octanoyl)lysine:sulfur sulfurtransferase
   2 S-Adenosyl-L-methionine_mt + 2 Sulfur_mt + Protein N6-(octanoyl)lysine_mt -> 2 L-Methionine_mt + 2 5'-Deoxyadenosine_mt + Protein N6-(lipoyl)lysine_mt  (mitochondria)

3. octanoyl-[acp]:sulfur sulfurtransferase
   2 S-Adenosyl-L-methionine_mt + 2 Sulfur_mt + Octanoyl-[acp]_mt -> 2 L-Methionine_mt + 2 5'-Deoxyadenosine_mt + Lipoyl-[acp]_mt  (mitochondria)

4. lipoyl-[acp]:protein N6-lipoyltransferase
   Lipoyl-[acp]_mt + Apoprotein_mt -> Acyl-carrier protein_mt + Protein N6-(lipoyl)lysine_mt  (mitochondria)

5. rxn07585
   Lipoyl-AMP_mt + Apoprotein_mt -> AMP_mt + Protein N6-(lipoyl)lysine_mt  (mitochondria)